Reaction: an L-alpha-amino acid (MNXM381) + ATP (MNXM3) = ADP (MNXM40333) + an L-aminoacyl-L-amino acid (MNXM800) + phosphate (MNXM9)
Not balanced or not checked.
Compounds:
- an L-alpha-amino acid (MNXM381; chebi:59869), C2H4NO2*, charge 0, SMILES [*][C@H]([NH3+])C(=O)[O-]
- ATP (MNXM3; chebi:30616), C10H12N5O13P3, charge -4, SMILES NC1=NC=NC2=C1N=CN2[C@@H]1O[C@H](COP(=O)([O-])OP(=O)([O-])OP(=O)([O-])[O-])[C@@H](O)[C@H]1O
- ADP (MNXM40333; chebi:456216), C10H12N5O10P2, charge -3, SMILES NC1=NC=NC2=C1N=CN2[C@@H]1O[C@H](COP(=O)([O-])OP(=O)([O-])[O-])[C@@H](O)[C@H]1O
- an L-aminoacyl-L-amino acid (MNXM800; chebi:77460), C4H6N2O3*2, charge 0, SMILES [*][C@H]([NH3+])C(=O)N[C@@H]([*])C(=O)[O-]
- phosphate (MNXM9; chebi:43474), HO4P, charge -2, SMILES [H]OP(=O)([O-])[O-]

The same reaction in each source database:
- ModelSEED: ATP + L-Amino acid = ADP + Phosphate + L-Aminoacyl-L-amino acid

Names: L-amino acid:L-amino acid ligase (ADP-forming); R07642
EC numbers: 6.3.2.28 (Transferred entry: 6.3.2.49)
Source identifiers: ModelSEED rxn11508
MetaNetX MNXR136681
